MNXR168940: sn-1 acyl-lipid omega-3 desaturase (ferredoxin)

Reaction: 2 oxidized [2Fe-2S]-[ferredoxin] (MNXM1089881) + a 1-[(9Z,12Z,15Z)-octadectrienoyl]-2-acyl-glycerolipid (MNXM729448) + 2 H2O (WATER) = 2 reduced [2Fe-2S]-[ferredoxin] (MNXM1089882) + a 1-[(9Z,12Z)-octadecdienoyl]-2-acyl-glycerolipid (MNXM729057) + O2 (MNXM735438)
Not balanced or not checked.
Compounds:
- oxidized [2Fe-2S]-[ferredoxin] (MNXM1089881; rheaG:10000)
- a 1-[(9Z,12Z,15Z)-octadectrienoyl]-2-acyl-glycerolipid (MNXM729448; chebi:87023), C22H34O5*2, charge 0, SMILES [*]OC[C@@H](COC(=O)CCCCCCC/C=C\C/C=C\C/C=C\CC)OC([*])=O
- H2O (WATER; mnx:WATER), H2O, charge 0, SMILES [H]O[H]
- reduced [2Fe-2S]-[ferredoxin] (MNXM1089882; rheaG:10001)
- a 1-[(9Z,12Z)-octadecdienoyl]-2-acyl-glycerolipid (MNXM729057; chebi:87010), C22H36O5*2, charge 0, SMILES [*]OC[C@@H](COC(=O)CCCCCCC/C=C\C/C=C\CCCCC)OC([*])=O
- O2 (MNXM735438; chebi:15379), O2, charge 0, SMILES O=O
EC numbers: 1.14.19.36 (sn-1 acyl-lipid omega-3 desaturase (ferredoxin))

The same reaction in each source database:
- Rhea 46784: a 1-[(9Z,12Z)-octadecdienoyl]-2-acyl-glycerolipid + 2 reduced [2Fe-2S]-[ferredoxin] + O2 + 2 H(+) = a 1-[(9Z,12Z,15Z)-octadectrienoyl]-2-acyl-glycerolipid + 2 oxidized [2Fe-2S]-[ferredoxin] + 2 H2O
